A pathway in Homo sapiens.

How the pathway is wired:
- degradation leads to Na
- Ca c h a n n e l is converted to [Ca²⁺+]i
- [Ca²⁺+]i leads to PLA2G4A
- [Ca²⁺+]i leads to [Cell proliferation]
- PLCG1 stimulates PIP2[4',5']
- PIP2[4',5'] is converted to DAG
- PIP2[4',5'] is converted to IP3
- IP3 binds [Ca²⁺+]i
- SRC stimulates VAV2
- SRC stimulates TIAM1
- VAV2 stimulates RAC1
- RAC1 stimulates PAK1
- RAC1 stimulates ARFIP2
- PAK1 leads to [Lamellipodia formation]
- [Lamellipodia formation] leads to [Cell migration]
- ARFIP2 leads to [Lamellipodia formation]
- TIAM1 stimulates RAC1
- GRB2:SOS1:SHC1 complex -- HRAS
- HRAS stimulates RAF1
- RAF1 stimulates MAP2K1
- MAP2K1 stimulates MAP3K1
- MAP2K1 stimulates ERK1/2 (MAPK3, MAPK1) (inhibited by cAMP)
- MAP3K1 stimulates MAP2K4
- MAP2K4 stimulates MAPK8
- MAPK8 stimulates JUN [nucleus]
- ERK1/2 (MAPK3, MAPK1) stimulates ELK1 [nucleus]
- PI3K (PIK3R1) stimulates Na+/H+ e x c h a n g e r
- PI3K (PIK3R1) stimulates RHOA
- PI3K (PIK3R1) stimulates [Akt pathway]
- PI3K (PIK3R1) stimulates VAV1
- PI3K (PIK3R1) stimulates RAC1
- RHOA leads to [Actin, stress fibers and adhesion]
- [Actin, stress fibers and adhesion] leads to [Cell migration]
- [Akt pathway] stimulates IKK (CHUK)
- IKK (CHUK) stimulates NFKB1
- NFKB1 leads to NFKB1 [nucleus]
- VAV1 stimulates CDC42
- CDC42 stimulates WASL
- WASL leads to [Filopodia formation]
- [Filopodia formation] leads to [Cell migration]
- RASA1 stimulates HRAS
- degradation leads to H⁺
- Phospholipid (containing arachidonic acid) is converted to Arachidonic acid
- Arachidonic acid leads to COX2
- COX2 stimulates PGI2
- PGI2 stimulates cAMP
- STAT1 stimulates STAT1
- STAT1 stimulates P; P (STAT3:STAT1 complex)
- P; P (STAT3:STAT1 complex) stimulates P; P (STAT3:STAT1 complex)
- STAT3 stimulates STAT3
- STAT3 stimulates P; P (STAT3:STAT1 complex)
- NFKBIA leads to [Degradation]

Also drawn, without a connecting line: P (PTN11 (PTPN11)); P (JAK1); PDGFB; PDGFRB; SRF [nucleus]; FOS [nucleus]

Members (40): GRB2, STAT1, STAT3, NFKB1, JUN, RASA1, PTPN11, SOS1, RAF1, PDGFRB, MAPK8, SHC1, MAPK3, MAP2K4, PLCG1, PDGFA, MAPK1, MAP3K1, PDGFB, MAP2K1, HRAS, JAK1, COX2, PLA2G4A, ELK1, FOS, SRF, PIK3R1, SRC, TIAM1, VAV2, RAC1, RHOA, ARFIP2, PAK1, VAV1, CDC42, WASL, CHUK, NFKBIA

Compounds: cAMP (HMDB0000058), DAG (LIPID MAPS LMGL02010000), PGI2 (HMDB0001335), IP3 (CHEBI:16595), PIP2[4',5'] (LIPID MAPS LMGP08010003), Ca²⁺ (CHEBI:29108), Phospholipid (containing arachidonic acid) (CHEBI:16247), [Ca²⁺+]i (CHEBI:29108), Arachidonic acid (HMDB0001043), H⁺ (CHEBI:15378), Na (CHEBI:29101)

Pathway name: PDGF pathway
Homo sapiens pathway, WikiPathways WP2526
Classified as: platelet-derived growth factor signaling pathway; Jak-Stat signaling pathway; cancer

PDGF belongs to the PDGF/VEGF (vascular endothelial growth factor) family, which is characterized by eight strictly conserved cysteine residues with similar spacing in between (Joukov et al., 1997; Heldin and Westermark, 1999). The A-, B-, C-, and D-chain genes of PDGF are localized to the chromosomes 7p22, 22q13, 4q31, and 11q22, respectively, and their expression is independently regulated. Two forms of the PDGF A-chain, containing 196 and 211 amino acid residues resulting from differential splicing of the transcript, are synthesized, dimerized, proteolytically processed in the Nterminus, and secreted from the cell as a ~30 kDa dimer. The PDGF B chain encoding 241 amino acid residues is dimerized, processed by additional proteolysis, and secreted as a 24 kDa dimer. The homodimers PDGF AA, BB, and the heterodimer AB contain three intrachain disulfide bonds.


Proteins on this pathway have targeted assays available via the CPTAC Assay Portal.

Linked pathways: Cell proliferation; Filopodia formation; Actin, stress fibers and adhesion; Lamellipodia formation; Cell migration; Akt pathway; Degradation
Notes on components:
- JUN: Synonyms: AP-1, c-Jun
- PTN11 (PTPN11): Synonym: SH-PTP2
- MAPK8: Synonym: JNK1
- MAP2K4: Synonym: JNKK1
- MAP3K1: Synonym: MEKK1
- MAP2K1: Originally: MP2K1 (MEK 1)
- HRAS: Synonyms: H-Ras-1, Ras
- PLA2G4A: Synonym: cPLA2
- FOS: Synonym: c-Fos
- SRC: Synonym: c-Src
- ARFIP2: Synonym: Por1
- NFKBIA: Synonym: IkB alpha
Literature for components:
- P D G F A (PDGFA): PMID 2841963, 2546599, 2557116, 2545232, 1755382, 1661577, 22512244, 21769672, 20657170, 18483217
References:
- Farooqi AA et al. (2011) PDGF: the nuts and bolts of signalling toolbox. Tumour Biol. PMID 21769672
- Andrae J et al. (2008) Role of platelet-derived growth factors in physiology and medicine. Genes Dev. PMID 18483217
- Heldin CH et al. (1988) Structural and functional aspects of platelet-derived growth factor. Br J Cancer. PMID 2841963
- Smith CL et al. (2010) PDGF function in diverse neural crest cell populations. Cell Adh Migr. PMID 20657170
- Heldin CH (2012) Autocrine PDGF stimulation in malignancies. Ups J Med Sci. PMID 22512244
- Antoniades HN (1991) PDGF: a multifunctional growth factor. Baillieres Clin Endocrinol Metab. PMID 1661577
- Hannink M et al. (1989) Structure and function of platelet-derived growth factor (PDGF) and related proteins. Biochim Biophys Acta. PMID 2546599
- Heldin CH et al. (1989) Platelet-derived growth factors: a family of isoforms that bind to two distinct receptors. Br Med Bull. PMID 2557116
- Claesson-Welsh L et al. (1989) Platelet-derived growth factor. Three isoforms that bind to two distinct cell surface receptors. Acta Oncol. PMID 2545232
- Kawahara RS et al. (1991) PDGF and the small inducible gene (SIG) family: roles in the inflammatory response. Adv Exp Med Biol. PMID 1755382